Organism: Homo sapiens

Transport
Etoposide: Liver => Nucleus; transporter in Cell Membrane
Etoposide [Liver, Cytoplasm] + Water [Liver, Cytoplasm] + Adenosine triphosphate [Liver, Cytoplasm] => Etoposide [Extracellular Space] + Phosphate [Liver, Cytoplasm] + Adenosine diphosphate [Liver, Cytoplasm]; enzyme in Liver, Hepatocyte, Cell Membrane

Function
May act as an inducible transporter in the biliary and intestinal excretion of organic anions. Acts as an alternative route for the export of bile acids and glucuronides from cholestatic hepatocytes

Enzyme or complex: Canalicular multispecific organic anion transporter 2 (ABCC3, UniProt O15438)